MNXR199721: phospholipid-hydroperoxide glutathione peroxidase

Reaction: resolvin D5 (MNXM1112408) + glutathione disulfide (MNXM1371191) + H2O (WATER) = (7S,17S)-HHpDHA (MNXM1559678) + H(+) (MNXM1) + 2 glutathione (MNXM490899)
Mass and charge balanced.
EC numbers: 1.11.1.12 (phospholipid-hydroperoxide glutathione peroxidase)

The same reaction in each source database:
- MetaCyc RXN-23028: (7S,17S)-HHpDHA + 2 glutathione => resolvin D5 + H2O + glutathione disulfide
